MNXR135742: cyclopropane fatty acid synthase (Phosphatidylethanolamine, n-C18:0)

Reaction: 2 S-adenosyl-L-homocysteine + cyclopropane phosphatidylethanolamine dioctadec-11,12-cyclo-anoyl = 2 S-adenosyl-L-methionine + phosphatidylethanolamine dioctadec-11-enoyl
Not balanced or not checked.
Compounds:
- S-adenosyl-L-homocysteine (MNXM1102167; chebi:57856), C14H20N6O5S, charge 0, SMILES NC1=NC=NC2=C1N=CN2[C@@H]1O[C@H](CSCC[C@H]([NH3+])C(=O)[O-])[C@@H](O)[C@H]1O
- cyclopropane phosphatidylethanolamine dioctadec-11,12-cyclo-anoyl (MNXM736949; seedM:cpd15434)
- S-adenosyl-L-methionine (MNXM1363767; chebi:59789), C15H23N6O5S, charge 1, SMILES C[S+](CC[C@H]([NH3+])C(=O)[O-])C[C@H]1O[C@@H](N2C=NC3=C2N=CN=C3N)[C@H](O)[C@@H]1O
- phosphatidylethanolamine dioctadec-11-enoyl (MNXM162770; seedM:cpd15534)
EC numbers: 2.1.1.79 (cyclopropane-fatty-acyl-phospholipid synthase)

The same reaction in each source database:
- ModelSEED rxn08208 (cyclopropane fatty acid synthase (Phosphatidylethanolamine, n-C18:0); CFAS180E): 2 S-Adenosyl-L-methionine + phosphatidylethanolamine dioctadec-11-enoyl = 2 S-Adenosyl-homocysteine + 3 H+ + cyclopropane phosphatidylethanolamine dioctadec-11,12-cyclo-anoyl
